Kanamycin
KEGG drug group DG00085

Class:
Antibacterial
DG01447  Aminoglycoside antibiotic
DG01966  Antitubercular

Members:
C00304  Kanamycin
D00866  Kanamycin sulfate (USP); Kanamycin monosulfate (JP18)  <JP>
D03262  Kanamycin sulfate (JP18)  <JP>

Comment:
ATC code: A07AA08 J01GB04 S01AA24
